MNXR117338: reaction in the MetaNetX namespace

Reaction: H(+) (MNXM1) + NADPH (MNXM738702) + L-xylo-3-hexulose (MNXM8830) = NADP(+) (MNXM5) + D-sorbitol (MNXM736685)
Mass and charge balanced.
Compounds:
- H(+) (MNXM1; mnx:PROTON), H, charge 1, SMILES [H+]
- NADPH (MNXM738702; chebi:57783), C21H26N7O17P3, charge -4, SMILES NC(=O)C1=CN([C@@H]2O[C@H](COP(=O)([O-])OP(=O)([O-])OC[C@H]3O[C@@H](N4C=NC5=C4N=CN=C5N)[C@H](OP(=O)([O-])[O-])[C@@H]3O)[C@@H](O)[C@H]2O)C=CC1
- L-xylo-3-hexulose (MNXM8830; chebi:134214), C6H12O6, charge 0, SMILES O=C([C@H](O)CO)[C@H](O)[C@@H](O)CO
- NADP(+) (MNXM5; chebi:58349), C21H25N7O17P3, charge -3, SMILES NC(=O)C1=CC=C[N+]([C@@H]2O[C@H](COP(=O)([O-])OP(=O)([O-])OC[C@H]3O[C@@H](N4C=NC5=C4N=CN=C5N)[C@H](OP(=O)([O-])[O-])[C@@H]3O)[C@@H](O)[C@H]2O)=C1
- D-sorbitol (MNXM736685; chebi:17924), C6H14O6, charge 0, SMILES OC[C@@H](O)[C@@H](O)[C@H](O)[C@@H](O)CO
EC numbers: 1.1.1

The same reaction in each source database:
- MetaCyc RXN-12080: NADPH + L-xylo-3-hexulose + H+ <=> D-sorbitol + NADP+
- Rhea 51552: D-sorbitol + NADP(+) = L-xylo-3-hexulose + NADPH + H(+)
- SABIO-RK 14939: H+ + NADPH + L-Xylo-3-hexulose = NADP+ + D-Sorbitol
- ModelSEED rxn44953: NADPH + H+ + L-xylo-3-hexulose = NADP + Sorbitol
